Pathway figure: Strategies of targeting cancer cells carrying WT p53, mutant p53, or p53 deletion
Paper: Current Developments of Targeting the p53 Signaling Pathway for Cancer Treatment. Jing Huang. Pharmacol Ther. ;220:107720-107720. PMC7969395, F2
Possible Homo sapiens genes, matched automatically to the figure's text: TP53, TP63, TP73, MDM4, MDM2, PSMA1, PSMA2, PSMA3, PSMA4, PSMA5, PSMA6, PSMA7, PSMA8, PSMB1, PSMB10, PSMB2, PSMB3, PSMB4, PSMB5, PSMB6, PSMB7, PSMB8, PSMB9, PSMC1, PSMC2, PSMC3, PSMC4, PSMC5, PSMC6, PSMD1, PSMD10, PSMD11, PSMD12, PSMD13, PSMD14, PSMD2, PSMD3, PSMD4, PSMD5, PSMD6, PSMD7, PSMD8, PSMD9, PSME1, PSME2, PSME3, PSMF1, SEM1, USP5, HSP90B2P

Caption: Strategies for each type of cancer cells are highlighted in red. Adenovirus-based gene therapy, chemo and radiotherapy, MDM32 and MDMX inhibitors can be used to target cancer cells carrying wild type p53. Gene therapy, compounds restoring WT conformation, HSP inhibitors, immunotherapy, and inhibition of synthetic lethal genes can be used for targeting cancer cells carrying mutant p53. For targeting cancer cells with p53 deletions, gene therapy and inhibition of synthetic lethal genes can be used.
